RHEA:45744: (6S)-5,6,7,8-tetrahydropteroate + NAD(+) = 7,8-dihydropteroate + NADH + H(+)

Left side:
- (6S)-5,6,7,8-tetrahydropteroate: CHEBI:85414; formula C14H15N6O3, charge -1; SMILES Nc1nc2c(c(=O)[nH]1)N[C@@H](CNc1ccc(C(=O)[O-])cc1)CN2
- NAD(+) [NAD(1−)]: CHEBI:57540; formula C21H26N7O14P2, charge -1; SMILES NC(=O)c1ccc[n+]([C@@H]2O[C@H](COP(=O)([O-])OP(=O)([O-])OC[C@H]3O[C@@H](n4cnc5c(N)ncnc54)[C@H](O)[C@@H]3O)[C@@H](O)[C@H]2O)c1
Right side:
- 7,8-dihydropteroate: CHEBI:17839; formula C14H13N6O3, charge -1; SMILES Nc1nc2c(c(=O)[nH]1)N=C(CNc1ccc(C(=O)[O-])cc1)CN2
- NADH [NADH(2−)]: CHEBI:57945; formula C21H27N7O14P2, charge -2; SMILES NC(=O)C1=CN([C@@H]2O[C@H](COP(=O)([O-])OP(=O)([O-])OC[C@H]3O[C@@H](n4cnc5c(N)ncnc54)[C@H](O)[C@@H]3O)[C@@H](O)[C@H]2O)C=CC1
- H(+) [hydron]: CHEBI:15378; formula H, charge 1; SMILES [H+]
Reaction SMILES (left to right): NC1=NC2=C(N[C@@H](CNC3=CC=C(C(=O)[O-])C=C3)CN2)C(=O)N1.NC(=O)C1=CC=C[N+]([C@@H]2O[C@H](COP(=O)([O-])OP(=O)([O-])OC[C@H]3O[C@@H](N4C=NC5=C4N=CN=C5N)[C@H](O)[C@@H]3O)[C@@H](O)[C@H]2O)=C1>>NC1=NC2=C(N=C(CNC3=CC=C(C(=O)[O-])C=C3)CN2)C(=O)N1.NC(=O)C1=CN([C@@H]2O[C@H](COP(=O)([O-])OP(=O)([O-])OC[C@H]3O[C@@H](N4C=NC5=C4N=CN=C5N)[C@H](O)[C@@H]3O)[C@@H](O)[C@H]2O)C=CC1.[H+]
Status: approved, chemically balanced.

Enzymes curated in Swiss-Prot (1 proteins, 1 organisms):
- Helicobacter pylori (strain ATCC 700392 / 26695) (Campylobacter pylori): folP, Bifunctional dihydropteroate synthase/dihydropteroate reductase (O25830; experimental; PMID:17416665)

Literature: PMID:17416665
